Glycan: (Glc)1 (L6dTal)1 (LAra)1
KEGG glycan G09067

Properties
- Mass: 458.4
- Composition: (Glc)1 (L6dTal)1 (LAra)1

Cross-references
- CCSD
- GlyTouCan: G48180FY
- JCGGDB: JCGG-STR014462
